Ligand: ATPγS
Type: synthetic organic

Targets:
- P2Y11 receptor [P2RY11] (agonist, full agonist; pEC50 4.9-5.5; human; PMID 10578132)
- P2Y13 receptor [P2RY13] (agonist, full agonist; pIC50 5.5; human; PMID 12815166)
- P2Y1 receptor [P2RY1] (agonist, partial agonist; pIC50 7.4; human; PMID 9154346)